Organism: Bacillus subtilis 168
Source: SubtiWiki

Genes in order:
1. yqhQ (BSU_24490): unknown
2. yqhP (BSU_24500): unknown

Sigma factor: sigB, sigF

Operon: yqhQ to yqhP operon
